Organism: Homo sapiens

Regulation collected from pathway and interaction resources:
- FOXP3 (Forkhead box protein P3) regulates transcription of [this gene product] [HTRIdb; PMID 20554955]

Intercellular roles and location: adhesion, cell adhesion, cell surface, cell surface ligand, extracellular, plasma membrane, transmembrane

Target: OMG
Identifier: P23515
Protein name: Oligodendrocyte-myelin glycoprotein